Epidermolysis bullosa with pyloric atresia
Organism: Homo sapiens
Source: DisGeNet, disease

Members (3):
ITGA6, ITGB4, PLEC